D-arginine degradation

Source: MetaCyc pathway diagram

Identifier: PWY-6422

Processes:
1. D-arginine + A => iminoarginine + A(H2)
   catalysed by: DauA
2. iminoarginine + H2O => ammonium + 5-guanidino-2-oxopentanoate
3. 5-guanidino-2-oxopentanoate + NAD(P)H + ammonium + H+ => H2O + arg + NAD(P)+
